PFA3 (SGD:S000005270)
Organism: Saccharomyces cerevisiae S288C
Type: Gene Ontology causal activity model

Annotated activities:
- PFA3 acts in vacuole fusion, non-autophagic [PMID 16301533]
- PFA3 acts in protein palmitoylation [PMID 16186255]
- PFA3 has palmitoyltransferase activity [PMID 16186255]
- PFA3 has palmitoyltransferase activity; input VAC8 [PMID 26224664]
- PFA3 has zinc ion binding [PMID 30358795]
Other statements:
- PFA3 (located in fungal-type vacuole membrane) [PMID 16186255]
- PFA3 (located in fungal-type vacuole) [PMID 26928762]